# molecular chaperone DnaK
KEGG ortholog K04043
Symbol: dnaK, HSPA9

## Pathways
* RNA degradation (map03018)
* Integrated stress response (ISR) signaling pathway (map04156)
* Longevity regulating pathway - worm (map04212)
* Tuberculosis (map05152)

## Diseases
* Sideroblastic anemia (H00982)
* EVEN-plus syndrome (H02343)

## Functional classification
* KEGG Orthology (KO) > Brite Hierarchies > Protein families: genetic information processing > Messenger RNA biogenesis
* KEGG Orthology (KO) > Brite Hierarchies > Protein families: genetic information processing > Chaperones and folding catalysts
* KEGG Orthology (KO) > Brite Hierarchies > Protein families: genetic information processing > Mitochondrial biogenesis
* KEGG Orthology (KO) > Brite Hierarchies > Protein families: signaling and cellular processes > Exosome
* Messenger RNA biogenesis > Prokaryotic type > Bacterial mRNA degradation factors > Other RNA degradation factors > Chaperones
* Chaperones and folding catalysts > Heat shock proteins > HSP70 / DNAK
* Mitochondrial biogenesis > Mitochondrial protein import machinery > Matrix > MMC/PAM proteins
* Mitochondrial biogenesis > Mitochondrial quality control factors > Regulator of mitochondrial biogenesis > Proteins involved in Fe-S cluster biogenesis
* Exosome > Exosomal proteins > Exosomal proteins of haemopoietic cells  (B-cell, T-cell, DC-cell, reticulocyte, and mast cell)
* Exosome > Exosomal proteins > Exosomal proteins of breast cancer cells
* Exosome > Exosomal proteins > Exosomal proteins of colorectal cancer cells

## Genes in model organisms
* Homo sapiens (human): HSPA9
* Mus musculus (house mouse): Hspa9
* Drosophila melanogaster (fruit fly): Hsc70-5
* Caenorhabditis elegans (nematode): hsp-6
* Saccharomyces cerevisiae (budding yeast): ECM10, SSC1, SSQ1
* Arabidopsis thaliana (thale cress): mtHsc70-1, MTHSC70-2
* Escherichia coli K-12 MG1655: dnaK
* Bacillus subtilis subsp. subtilis 168: dnaK
* Rattus norvegicus (rat): Hspa9
* Danio rerio (zebrafish): hspa9
* Schizosaccharomyces pombe (fission yeast): ssc1
* Oryza sativa japonica (Japanese rice): 4330888, 4331379, 9270165
* Mycobacterium tuberculosis H37Rv: dnaK
* Pseudomonas aeruginosa PAO1: dnaK
* Synechocystis sp. PCC 6803: dnaK

## Cross-references
* COG: COG0443
* GO: 0031072 0140662
* TC: 1.A.33.1

## References
* Strub A et al. The Hsp70 peptide-binding domain determines the interaction of the ATPase domain with Tim44 in mitochondria. EMBO J 21:2626-35 (2002) doi:10.1093/emboj/21.11.2626
* Thompson AD et al. Visualization and functional analysis of the oligomeric states of Escherichia coli heat shock protein 70 (Hsp70/DnaK). Cell Stress Chaperones 17:313-27 (2012) doi:10.1007/s12192-011-0307-1
* Domanico SZ et al. Cloning of the gene encoding peptide-binding protein 74 shows that it is a new member of the heat shock protein 70 family. Mol Cell Biol 13:3598-610 (1993) PMID:7684501
